A mathematical model (Eukaryota)


Species
- cyclinB: symbol C1; initial 2; UniProt Q8WWL7 CCNB3
- cdk1: symbol M1; initial 1; UniProt P06493 CDK1
- ubiquitin ligase: symbol X1; initial 0; UniProt Q9UBT2 UBA2
- cyclinE: symbol C2; initial 0; UniProt P24864 CCNE1
- cdk2: symbol M2; initial 0; UniProt P24941 CDK2
- Ubiquitin ligase 2: symbol X2; initial 0; UniProt Q9UBT2 UBA2

Reactions
1. cdk2 mediated cyclinB synthesis: (nothing) => cyclinB
   modifier: cdk2 (lowers the rate)
   rate = compartment * vi1 * Kim1 / (Kim1 + M2)
   GO:0004693
2. Ubiquitin ligase mediated cyclinB degradation: cyclinB => (nothing)
   modifier: ubiquitin ligase (raises the rate)
   rate = compartment * vd1 * X1 * C1 / (K_d1 + C1)
   GO:0008054
3. cyclinB degradation: cyclinB => (nothing)
   rate = compartment * kd1 * C1
   GO:0008054
4. cyclinE synthesis: (nothing) => cyclinE
   modifier: cdk1 (lowers the rate)
   rate = compartment * vi2 * Kim2 / (Kim2 + M1)
5. Ubiquitin ligase mediated cyclinE degradation: cyclinE => (nothing)
   modifier: Ubiquitin ligase 2 (raises the rate)
   rate = compartment * vd2 * X2 * C2 / (K_d2 + C2)
   GO:0008054
6. cyclinE degradation: cyclinE => (nothing)
   rate = compartment * kd2 * C2
   GO:0008054

Rules and equations
- V1 = C1 / (Kc1 + C1) * V_M1
- V3 = M1 * V_M3
- U1 = C2 / (Kc2 + C2) * U_M1
- U3 = M2 * U_M3
- d(M1)/dt = V1 * (1 - M1) / (K1 + 1 - M1) - V2 * M1 / (K2 + M1)
- d(X1)/dt = V3 * (1 - X1) / (K3 + 1 - X1) - V4 * X1 / (K4 + X1)
- d(M2)/dt = U1 * (1 - M2) / (H1 + 1 - M2) - U2 * M2 / (H2 + M2)
- d(X2)/dt = U3 * (1 - X2) / (H3 + 1 - X2) - U4 * X2 / (H4 + X2)

Parameters
Kc1 = 0.5 uM; V_M1 = 0.3 min 1; V_M3 = 0.1 min 1; Kc2 = 0.5 uM; U_M1 = 0.3 min 1; U_M3 = 0.1 min 1; vi1 = 0.05 uM min 1; Kim1 = 0.03; vd1 = 0.025 uM min 1; K_d1 = 0.02 uM; kd1 = 0.001 min 1; K1 = 0.01
V2 = 0.15 min 1; K2 = 0.01; K3 = 0.01; V4 = 0.05 min 1; K4 = 0.01; vi2 = 0.05 uM min 1; Kim2 = 0.03; vd2 = 0.025 uM min 1; K_d2 = 0.02 uM; kd2 = 0.001 min 1; H1 = 0.01; U2 = 0.15 min 1
H2 = 0.01; H3 = 0.01; U4 = 0.05 min 1; H4 = 0.01

This is Romond1999_CellCycle (BioModels BIOMD0000000207).

Organism: Eukaryota
Publication: PMID 10415827
Annotated as: KEGG hsa04110, GO:0000278

The model reproduces Fig 3 of the paper. Model successfully reproduced using MathSBML and Jarnac.